Reactions and enzymes of one metabolic pathway
1. UDP-L-arabinose = UDP-D-xylose
   enzyme: UDP-glucose 4-epimerase (EC 5.1.3.2) [Homo sapiens GALE; Mus musculus Gale; Saccharomyces cerevisiae S288C GAL10; Escherichia coli K-12 galE; Arabidopsis thaliana UGE1, UGE2, UGE3, UGE4, UGE5; Bacillus subtilis subsp. subtilis str. 168 galE]; UDP-arabinose 4-epimerase (EC 5.1.3.5) [Arabidopsis thaliana MUR4, At2g34850, At4g20460, At5g44480, UGE1, UGE3]
   note: natural substrates
   ids: KEGG R01473; MetaCyc UDP-ARABINOSE-4-EPIMERASE-RXN; SABIO-RK 8675; BRENDA BR199
Gene names in square brackets are Swiss-Prot proteins with that EC number.

Pathway: UDP-beta-L-arabinose biosynthesis I (from UDP-alpha-D-xylose) (MetaCyc pathway; reactions matched in BKMS-react)